N(7)-methylguanine-tRNA biosynthesis in Escherichia coli O6:H1 (strain CFT073 / ATCC 700928 / UPEC)

Class: tRNA modification

Member: tRNA (guanine-N(7)-)-methyltransferase, gene trmB (c3547), UniProt Q8FE22, EC 2.1.1.33
  guanosine(46) in tRNA + S-adenosyl-L-methionine = N(7)-methylguanosine(46) in tRNA + S-adenosyl-L-homocysteine [RHEA:42708]
  Function: Catalyzes the formation of N(7)-methylguanine at position 46 (m7G46) in tRNA.
  Evidence for the pathway: by sequence model
